Organism: Homo sapiens
Assembly: Heterodimer

Components:
1. BACH1 (Transcription regulator protein BACH1, UniProt O14867), 1 copy
2. CREB1 (Cyclic AMP-responsive element-binding protein 1, UniProt P16220), 1 copy

Evidence: physical interaction evidence used in manual assertion (ECO:0000353); intact:EBI-10890948
References: PMID 20102225, PMID 23661758, PMID 28186491, PMID 33809182

Complex: bZIP transcription factor complex, BACH1-CREB1
Complex Portal accession: CPX-2494

Transcription factor complex which binds to a specific DNA consensus sequence to regulate transcription. The DNA recognition sequence depends on the composition of the bZIP dimer with the complex either binding to the preferred region of one of the partners or to a novel bZIP cognate site.

Properties: Dimerization is mediated by the basic leucine-zipper (bZIP) 60-80 amino acid domain, consisting of a highly conserved DNA binding basic region and a more diversified leucine zipper dimerization region. The latter domain adopts an alpha helical structure where leucine, or leucine-like, side chains line up on the same side of the helix and interact with the alpha helix of the leucine zipper of the other family member to enable dimer formation. DNA binding specificity appears to be linked to low-affinity binding sites which guide transcription factors to their cognate target sites.

Gene Ontology: RNA polymerase II transcription regulatory region sequence-specific DNA binding (GO:0000977); DNA-binding transcription factor activity, RNA polymerase II-specific (GO:0000981); nucleus (GO:0005634); regulation of transcription by RNA polymerase II (GO:0006357); RNA polymerase II transcription regulator complex (GO:0090575)